PYCR3 (Homo sapiens): relations recorded in Recon X
The pairs below are inferred automatically from reactions and complexes. Any citations are for those, not for the pair itself.

PYCR3 catalyses a step that follows the step catalysed by AACS [PMID 438652, 6173037, 10749848, 10843999, 10884298, 12623130 and 1 more]; AANAT [PMID 438652, 6173037, 8661026, 10749848, 10884298, 15026425]; ACAA1 [PMID 3597357, 4062874, 9214289, 10502673]; ACAA2 [PMID 3597357, 4062874, 9214289, 10502673]; ACADVL [PMID 12654921, 20195903, 20490924]; ACAT2 [PMID 438652, 6173037, 10749848, 10884298, 15026425]; ACOT12 [PMID 238571, 438652, 2901103, 6109001, 6173037, 10749848 and 6 more]; ACOT6 [PMID 438652, 6173037, 9153233, 10092594, 10578051, 10749848 and 9 more]; ACP2 [PMID 438652, 3741411, 6173037, 6884990, 10749848, 10884298 and 3 more]; ACP3 [PMID 438652, 3741411, 6173037, 6884990, 10749848, 10884298 and 3 more]; ACP5 [PMID 438652, 3741411, 6173037, 6884990, 10749848, 10884298 and 3 more]; ACP6 [PMID 438652, 3741411, 6173037, 6884990, 10749848, 10884298 and 3 more]; ACSBG2 [PMID 438652, 6173037, 10749848, 10884298, 15026425, 16868315 and 1 more]; ACSL1 [PMID 438652, 1531127, 6173037, 10749848, 10884298, 15026425 and 1 more]; ACSL3 [PMID 438652, 1531127, 6173037, 10749848, 10884298, 15026425 and 1 more]; ACSL4 [PMID 438652, 6173037, 10749848, 10884298, 15026425, 15292367]; ACSL5 [PMID 438652, 1531127, 6173037, 10749848, 10884298, 15026425]; ACSS2 [PMID 438652, 6173037, 10749848, 10843999, 10884298, 12623130 and 1 more]; ADK [PMID 438652, 6173037, 10749848, 10884298, 15026425]; ADSL [PMID 438652, 1302001, 2004782, 6173037, 10749848, 10884298 and 1 more]; AGPAT1 [PMID 438652, 6173037, 10749848, 10884298, 15026425]; AGPAT2 [PMID 438652, 6173037, 10749848, 10884298, 15026425]; AGPAT4 [PMID 438652, 6173037, 10749848, 10884298, 15026425]; AGPAT5 [PMID 438652, 6173037, 10749848, 10884298, 15026425]; AK1 [PMID 438652, 6173037, 10749848, 10884298, 15026425].
PYCR3 catalyses a step that follows the step catalysed by AK5 [PMID 438652, 6173037, 9434148, 10749848, 10884298, 15026425]; AK7 [PMID 438652, 6173037, 10749848, 10884298, 15026425]; ALDH1A3 [PMID 438652, 6173037, 6884990, 10749848, 10884298, 11579996 and 3 more]; ALDH1B1 [PMID 3597357, 9214289, 10453733, 11047755]; ALDH2 [PMID 3597357, 9214289, 10453733, 11047755]; ALDH3A1 [PMID 438652, 6173037, 6884990, 10749848, 10884298, 11579996 and 3 more]; ALDH3A2 [PMID 3597357, 9214289, 10453733, 11047755]; ALDH3B1 [PMID 438652, 6173037, 6884990, 10749848, 10884298, 11579996 and 3 more]; ALDH3B2 [PMID 438652, 6173037, 6884990, 10749848, 10884298, 11579996 and 3 more]; ALDH7A1 [PMID 3597357, 9214289, 10453733, 11047755]; ALDH9A1 [PMID 3597357, 9214289, 10453733, 11047755]; ALPG [PMID 438652, 3741411, 6173037, 6884990, 10749848, 10884298 and 3 more]; ALPI [PMID 438652, 3741411, 6173037, 6884990, 10749848, 10884298 and 3 more]; ALPL [PMID 438652, 3741411, 6173037, 6884990, 10749848, 10884298 and 3 more]; ALPP [PMID 438652, 3741411, 6173037, 6884990, 10749848, 10884298 and 3 more]; APRT [PMID 438652, 6173037, 10749848, 10884298, 14674717, 15026425 and 1 more]; ASNS [PMID 438652, 2564390, 2886907, 6173037, 10749848, 10884298 and 1 more]; BAAT [PMID 438652, 6173037, 9153233, 10092594, 10578051, 10749848 and 10 more]; BCKDHA [PMID 1429740, 2914958, 3597357, 9214289]; BCKDHB [PMID 1429740, 2914958, 3597357, 9214289]; BPNT1 [PMID 438652, 6173037, 10224133, 10749848, 10884298, 15026425]; CFAP410 [PMID 340460, 2115809, 2923620, 3338458, 3597357, 8401296 and 7 more]; CHAT [PMID 438652, 6173037, 10749848, 10861222, 10884298, 15026425]; COASY [PMID 438652, 6173037, 10749848, 10884298, 15026425]; COQ3 [PMID 1965190, 3597357, 7380842, 9214289, 10777520, 11051212].
PYCR3 catalyses a step that follows the step catalysed by CPT1A [PMID 44, 438652, 1988962, 3955080, 6173037, 7551818 and 35 more]; CPT1B [PMID 44, 438652, 1988962, 3955080, 6173037, 7551818 and 35 more]; CPT1C [PMID 44, 438652, 1988962, 3955080, 6173037, 7551818 and 35 more]; CPT2 [PMID 44, 438652, 1988962, 3955080, 6173037, 7551818 and 36 more]; DBT [PMID 1429740, 2914958, 3597357, 9214289]; DGAT1 [PMID 438652, 6173037, 10749848, 10884298, 11481335, 15026425]; DGAT2 [PMID 438652, 6173037, 10749848, 10884298, 11481335, 15026425]; DHODH [PMID 3597357, 9214289, 9693067, 10727948]; DLD [PMID 1429740, 2914958, 3597357, 9214289]; ECI1 [PMID 8012501, 8188243, 15351645]; ELOVL4 [PMID 438652, 6173037, 10749848, 10884298, 11138005, 15026425 and 1 more]; ENPP1 [PMID 438652, 1315502, 3741411, 6173037, 6884990, 10749848 and 4 more]; ENTPD1 [PMID 3081514, 3597357, 9214289]; ENTPD3 [PMID 3081514, 3597357, 9214289]; ENTPD8 [PMID 3081514, 3597357, 9214289]; ETFDH [PMID 3597357, 9214289, 10444348, 12049629]; FAM227B [PMID 438652, 448355, 487087, 6173037, 10749848, 10884298 and 1 more]; FASN [PMID 438652, 2669958, 6173037, 9759482, 10749848, 10884298 and 5 more]; GALK1 [PMID 438652, 448355, 487087, 6173037, 10749848, 10884298 and 1 more]; GLYAT [PMID 657530, 3597357, 3707752, 9214289, 11406611]; GMPS [PMID 438652, 6173037, 10749848, 10884298, 15026425]; GNPAT [PMID 438652, 6173037, 9459311, 10749848, 10884298, 15026425]; GNPNAT1 [PMID 438652, 6173037, 10749848, 10884298, 15026425]; GPAT4 [PMID 438652, 6173037, 10749848, 10884298, 15026425]; GPD2 [PMID 438652, 1924964, 2009071, 2884217, 6173037, 7341659 and 4 more].
PYCR3 catalyses a step that follows the step catalysed by HADHB [PMID 3597357, 4062874, 9214289, 10502673, 12654921, 20195903 and 1 more]; HIBCH [PMID 438652, 6173037, 8824301, 10749848, 10884298, 15026425]; HLCS [PMID 438652, 6173037, 10749848, 10884298, 15026425]; HMGCR [PMID 438652, 6173037, 6833883, 10749848, 10884298, 15026425 and 2 more]; HMGCS1 [PMID 438652, 1358203, 6173037, 10749848, 10884298, 15026425]; HMGCS2 [PMID 438652, 1358203, 6173037, 10749848, 10884298, 15026425]; IDH1 [PMID 438652, 1735445, 1988962, 2355017, 6173037, 6361812 and 4 more]; IDH2 [PMID 438652, 1735445, 1988962, 2355017, 6173037, 6361812 and 4 more]; IVD [PMID 3597357, 9214289]; MARK1 [PMID 340460, 2115809, 2923620, 3338458, 3597357, 8401296 and 7 more]; MCCC1 [PMID 3597357, 9214289, 11181649, 11406611]; MCCC2 [PMID 3597357, 9214289, 11181649, 11406611]; MOGAT1 [PMID 438652, 6173037, 10749848, 10884298, 15026425]; MOGAT2 [PMID 438652, 6173037, 10749848, 10884298, 15026425]; MPST [PMID 8012501, 8188243, 12654921]; MYO5B [PMID 3597357, 4062874, 9214289, 10502673]; NADSYN1 [PMID 438652, 6173037, 10749848, 10884298, 15026425]; NDUFA1 [PMID 3597357, 7180843, 9214289, 19185523, 19185524]; NDUFA10 [PMID 3597357, 7180843, 9214289, 19185523, 19185524]; NDUFA11 [PMID 3597357, 7180843, 9214289, 19185523, 19185524]; NDUFA12 [PMID 3597357, 7180843, 9214289, 19185523, 19185524]; NDUFA13 [PMID 3597357, 7180843, 9214289, 19185523, 19185524]; NDUFA2 [PMID 3597357, 7180843, 9214289, 19185523, 19185524]; NDUFA3 [PMID 3597357, 7180843, 9214289, 19185523, 19185524]; NDUFA4 [PMID 3597357, 7180843, 9214289, 19185523, 19185524].
PYCR3 catalyses a step that follows the step catalysed by NDUFA5 [PMID 3597357, 7180843, 9214289, 19185523, 19185524]; NDUFA6 [PMID 3597357, 7180843, 9214289, 19185523, 19185524]; NDUFA7 [PMID 3597357, 7180843, 9214289, 19185523, 19185524]; NDUFA8 [PMID 3597357, 7180843, 9214289, 19185523, 19185524]; NDUFA9 [PMID 3597357, 7180843, 9214289, 19185523, 19185524]; NDUFAB1 [PMID 3597357, 7180843, 9214289, 19185523, 19185524]; NDUFB1 [PMID 3597357, 7180843, 9214289, 19185523, 19185524]; NDUFB10 [PMID 3597357, 7180843, 9214289, 19185523, 19185524]; NDUFB2 [PMID 3597357, 7180843, 9214289, 19185523, 19185524]; NDUFB3 [PMID 3597357, 7180843, 9214289, 19185523, 19185524]; NDUFB4 [PMID 3597357, 7180843, 9214289, 19185523, 19185524]; NDUFB5 [PMID 3597357, 7180843, 9214289, 19185523, 19185524]; NDUFB6 [PMID 3597357, 7180843, 9214289, 19185523, 19185524]; NDUFB7 [PMID 3597357, 7180843, 9214289, 19185523, 19185524]; NDUFB8 [PMID 3597357, 7180843, 9214289, 19185523, 19185524]; NDUFB9 [PMID 3597357, 7180843, 9214289, 19185523, 19185524]; NDUFC1 [PMID 3597357, 7180843, 9214289, 19185523, 19185524]; NDUFC2 [PMID 3597357, 7180843, 9214289, 19185523, 19185524]; NDUFS1 [PMID 3597357, 7180843, 9214289, 19185523, 19185524]; NDUFS2 [PMID 3597357, 7180843, 9214289, 19185523, 19185524]; NDUFS3 [PMID 3597357, 7180843, 9214289, 19185523, 19185524]; NDUFS4 [PMID 3597357, 7180843, 9214289, 19185523, 19185524]; NDUFS5 [PMID 3597357, 7180843, 9214289, 19185523, 19185524]; NDUFS6 [PMID 3597357, 7180843, 9214289, 19185523, 19185524]; NDUFS7 [PMID 3597357, 7180843, 9214289, 19185523, 19185524].
PYCR3 catalyses a step that follows the step catalysed by NDUFS8 [PMID 3597357, 7180843, 9214289, 19185523, 19185524]; NDUFV1 [PMID 3597357, 7180843, 9214289, 19185523, 19185524]; NDUFV2 [PMID 3597357, 7180843, 9214289, 19185523, 19185524]; NDUFV3 [PMID 3597357, 7180843, 9214289, 19185523, 19185524]; NUDT12 [PMID 438652, 3741411, 6173037, 6884990, 10749848, 10884298 and 3 more]; NUDT2 [PMID 438652, 6173037, 7767787, 9479504, 10749848, 10884298 and 1 more]; NUDT5 [PMID 438652, 6173037, 10567213, 10722730, 10749848, 10884298 and 2 more]; OXSM [PMID 438652, 6173037, 9759482, 10749848, 10884298, 14598172 and 2 more]; PDE10A [PMID 438652, 6173037, 8884271, 9210593, 9419816, 10725373 and 18 more]; PDE11A [PMID 438652, 6173037, 8884271, 9210593, 9419816, 10725373 and 18 more]; PDE1B [PMID 438652, 6173037, 8884271, 9210593, 9419816, 10725373 and 18 more]; PDE1C [PMID 438652, 6173037, 8884271, 9210593, 9419816, 10725373 and 18 more]; PDE3A [PMID 438652, 6173037, 8884271, 9210593, 9419816, 10725373 and 18 more]; PDE4A [PMID 438652, 6173037, 8884271, 9210593, 9419816, 10725373 and 18 more]; PDE4B [PMID 438652, 6173037, 8884271, 9210593, 9419816, 10725373 and 18 more]; PDE4D [PMID 438652, 6173037, 8884271, 9210593, 9419816, 10725373 and 18 more]; PDE7B [PMID 438652, 6173037, 8884271, 9210593, 9419816, 10725373 and 18 more]; PDE8B [PMID 438652, 6173037, 8884271, 9210593, 9419816, 10725373 and 18 more]; PFKL [PMID 340460, 2115809, 2923620, 3338458, 3597357, 8401296 and 7 more]; PFKM [PMID 340460, 2115809, 2923620, 3338458, 3597357, 8401296 and 7 more]; PFKP [PMID 340460, 2115809, 2923620, 3338458, 3597357, 8401296 and 7 more]; PIGW [PMID 438652, 6173037, 10749848, 10884298, 14517336, 15026425]; PPCS [PMID 438652, 6173037, 10749848, 10884298, 15026425]; PRPS1 [PMID 438652, 6173037, 10749848, 10884298, 15026425]; PRPS2 [PMID 438652, 6173037, 10749848, 10884298, 15026425].
PYCR3 catalyses a step that follows the step catalysed by PTS [PMID 1550553, 1651711, 7150615, 8012501, 8188243, 8687463 and 3 more]; SAT1 [PMID 438652, 6173037, 10749848, 10884298, 12803540, 15026425]; SAT2 [PMID 438652, 6173037, 10749848, 10884298, 12803540, 15026425]; SEPHS1 [PMID 438652, 6173037, 6461656, 8811175, 10749848, 10884298 and 1 more]; SLC25A16 [PMID 438652, 6173037, 10749848, 10884298, 14598172, 15026425]; SLC27A2 [PMID 438652, 6173037, 10749848, 10884298, 11591435, 15026425 and 4 more]; SLC27A3 [PMID 438652, 6173037, 10749848, 10884298, 15026425, 16357361 and 3 more]; SLC27A4 [PMID 9, 2009, 438652, 6173037, 10518211, 10749848 and 8 more]; SLC27A5 [PMID 438652, 6173037, 10749848, 10884298, 15026425, 16357361 and 3 more]; SLC27A6 [PMID 438652, 6173037, 10749848, 10884298, 15026425, 16357361 and 3 more]; SLC33A1 [PMID 438652, 6173037, 10749848, 10884298, 15026425]; SLC7A9 [PMID 438652, 6173037, 10749848, 10884298, 11076394, 11076396 and 2 more]; SOAT1 [PMID 438652, 6173037, 8407899, 10749848, 10884298, 15026425 and 1 more]; SOAT2 [PMID 438652, 6173037, 10749848, 10884298, 15026425]; SPTLC1 [PMID 438652, 6173037, 10749848, 10884298, 15026425]; SPTLC2 [PMID 438652, 6173037, 10749848, 10884298, 15026425]; TUSC3 [PMID 3597357, 7180843, 9214289, 19185523, 19185524]; VNN1 [PMID 3597357, 9214289, 10453733, 11047755]; VNN2 [PMID 3597357, 9214289, 10453733, 11047755]; VNN3P [PMID 3597357, 9214289, 10453733, 11047755].
PYCR3 catalyses a step that precedes the step catalysed by AACS [PMID 438652, 6173037, 10749848, 10843999, 10884298, 12623130 and 1 more]; ACAA1 [PMID 3597357, 4062874, 9214289, 10502673]; ACAA2 [PMID 3597357, 4062874, 9214289, 10502673]; ACADM [PMID 2565344, 12654921]; ACADS [PMID 2565344, 12654921]; ACADVL [PMID 11427448, 12654921, 20195903, 20490924]; ACAT2 [PMID 438652, 6173037, 10749848, 10884298, 15026425]; ACLY [PMID 438652, 2295639, 6173037, 10749848, 10884298, 15026425]; ACOT12 [PMID 238571, 438652, 2901103, 6173037, 10749848, 10843999 and 3 more]; ACOT6 [PMID 438652, 6173037, 9153233, 10092594, 10578051, 10749848 and 9 more]; ACP2 [PMID 438652, 3741411, 6173037, 6884990, 10749848, 10884298 and 3 more]; ACP3 [PMID 438652, 3741411, 6173037, 6884990, 10749848, 10884298 and 3 more]; ACP5 [PMID 438652, 3741411, 6173037, 6884990, 10749848, 10884298 and 3 more]; ACP6 [PMID 438652, 3741411, 6173037, 6884990, 10749848, 10884298 and 3 more]; ACSBG2 [PMID 438652, 6173037, 10749848, 10884298, 15026425, 16868315 and 1 more]; ACSL1 [PMID 438652, 1531127, 6173037, 10749848, 10884298, 15026425 and 1 more]; ACSL3 [PMID 438652, 1531127, 6173037, 10749848, 10884298, 15026425 and 1 more]; ACSL4 [PMID 438652, 6173037, 10749848, 10884298, 15026425, 15292367]; ACSL5 [PMID 438652, 1531127, 6173037, 10749848, 10884298, 15026425]; ACSS2 [PMID 438652, 6173037, 10749848, 10843999, 10884298, 12623130 and 1 more]; AK1 [PMID 438652, 6173037, 10749848, 10884298, 15026425]; AK5 [PMID 438652, 6173037, 9434148, 10749848, 10884298, 15026425]; AK7 [PMID 438652, 6173037, 10749848, 10884298, 15026425]; ALDH1A3 [PMID 438652, 6173037, 6884990, 10749848, 10884298, 11579996 and 3 more]; ALDH1B1 [PMID 3597357, 9214289, 10453733, 11047755].
PYCR3 catalyses a step that precedes the step catalysed by ALDH2 [PMID 3597357, 9214289, 10453733, 11047755]; ALDH3A1 [PMID 438652, 6173037, 6884990, 10749848, 10884298, 11579996 and 3 more]; ALDH3A2 [PMID 3597357, 9214289, 10453733, 11047755]; ALDH3B1 [PMID 438652, 6173037, 6884990, 10749848, 10884298, 11579996 and 3 more]; ALDH3B2 [PMID 438652, 6173037, 6884990, 10749848, 10884298, 11579996 and 3 more]; ALDH7A1 [PMID 3597357, 9214289, 10453733, 11047755]; ALDH9A1 [PMID 3597357, 9214289, 10453733, 11047755]; ALPG [PMID 438652, 3741411, 6173037, 6884990, 10749848, 10884298 and 3 more]; ALPI [PMID 438652, 3741411, 6173037, 6884990, 10749848, 10884298 and 3 more]; ALPL [PMID 438652, 3741411, 6173037, 6884990, 10749848, 10884298 and 3 more]; ALPP [PMID 438652, 3741411, 6173037, 6884990, 10749848, 10884298 and 3 more]; AMPD1 [PMID 438652, 1400401, 2345176, 6173037, 10749848, 10884298 and 1 more]; AMPD2 [PMID 438652, 1400401, 2345176, 6173037, 10749848, 10884298 and 1 more]; AMPD3 [PMID 438652, 1400401, 2345176, 6173037, 10749848, 10884298 and 1 more]; BAAT [PMID 438652, 6173037, 9153233, 10092594, 10578051, 10749848 and 10 more]; CFAP410 [PMID 340460, 2115809, 2923620, 3338458, 3597357, 8401296 and 7 more]; CHAT [PMID 438652, 6173037, 10749848, 10861222, 10884298, 15026425]; CPT1A [PMID 44, 438652, 3955080, 6173037, 7551818, 7977144 and 33 more]; CPT1B [PMID 44, 438652, 3955080, 6173037, 7551818, 7977144 and 33 more]; CPT1C [PMID 44, 438652, 3955080, 6173037, 7551818, 7977144 and 33 more]; CPT2 [PMID 44, 438652, 3955080, 6173037, 7551818, 7977144 and 33 more]; DBI [PMID 3597357, 8001684, 9214289, 11859412, 16908521, 20511713]; DHODH [PMID 3597357, 9214289, 9693067, 10727948]; ECI1 [PMID 8012501, 8188243, 15351645]; ENPP1 [PMID 438652, 3741411, 6173037, 6884990, 10749848, 10884298 and 3 more].
PYCR3 catalyses a step that precedes the step catalysed by ENTPD1 [PMID 3081514, 3597357, 9214289]; ENTPD3 [PMID 3081514, 3597357, 9214289]; ENTPD8 [PMID 3081514, 3597357, 9214289]; ETFDH [PMID 3597357, 9214289, 10444348, 12049629]; FASN [PMID 438652, 6173037, 9759482, 10749848, 10884298, 11756679 and 4 more]; GLYAT [PMID 657530, 3597357, 3707752, 9214289, 11406611]; GLYCTK [PMID 438652, 4561013, 6173037, 10749848, 10884298, 12815048 and 1 more]; GPD2 [PMID 438652, 1924964, 2009071, 2884217, 6173037, 7341659 and 4 more]; HADHB [PMID 3597357, 4062874, 9214289, 10502673, 12654921, 20195903 and 1 more]; IDH1 [PMID 438652, 1735445, 1988962, 2355017, 6173037, 6361812 and 4 more]; IDH2 [PMID 438652, 1735445, 1988962, 2355017, 6173037, 6361812 and 4 more]; IVD [PMID 3597357, 9214289]; MARK1 [PMID 340460, 2115809, 2923620, 3338458, 3597357, 8401296 and 7 more]; MCCC1 [PMID 3597357, 9214289, 11181649, 11406611]; MCCC2 [PMID 3597357, 9214289, 11181649, 11406611]; MPST [PMID 8012501, 8188243, 12654921]; MYO5B [PMID 3597357, 4062874, 9214289, 10502673]; NDUFA1 [PMID 3597357, 7180843, 9214289, 19185523, 19185524]; NDUFA10 [PMID 3597357, 7180843, 9214289, 19185523, 19185524]; NDUFA11 [PMID 3597357, 7180843, 9214289, 19185523, 19185524]; NDUFA12 [PMID 3597357, 7180843, 9214289, 19185523, 19185524]; NDUFA13 [PMID 3597357, 7180843, 9214289, 19185523, 19185524]; NDUFA2 [PMID 3597357, 7180843, 9214289, 19185523, 19185524]; NDUFA3 [PMID 3597357, 7180843, 9214289, 19185523, 19185524]; NDUFA4 [PMID 3597357, 7180843, 9214289, 19185523, 19185524].
PYCR3 catalyses a step that precedes the step catalysed by NDUFA5 [PMID 3597357, 7180843, 9214289, 19185523, 19185524]; NDUFA6 [PMID 3597357, 7180843, 9214289, 19185523, 19185524]; NDUFA7 [PMID 3597357, 7180843, 9214289, 19185523, 19185524]; NDUFA8 [PMID 3597357, 7180843, 9214289, 19185523, 19185524]; NDUFA9 [PMID 3597357, 7180843, 9214289, 19185523, 19185524]; NDUFAB1 [PMID 3597357, 7180843, 9214289, 19185523, 19185524]; NDUFB1 [PMID 3597357, 7180843, 9214289, 19185523, 19185524]; NDUFB10 [PMID 3597357, 7180843, 9214289, 19185523, 19185524]; NDUFB2 [PMID 3597357, 7180843, 9214289, 19185523, 19185524]; NDUFB3 [PMID 3597357, 7180843, 9214289, 19185523, 19185524]; NDUFB4 [PMID 3597357, 7180843, 9214289, 19185523, 19185524]; NDUFB5 [PMID 3597357, 7180843, 9214289, 19185523, 19185524]; NDUFB6 [PMID 3597357, 7180843, 9214289, 19185523, 19185524]; NDUFB7 [PMID 3597357, 7180843, 9214289, 19185523, 19185524]; NDUFB8 [PMID 3597357, 7180843, 9214289, 19185523, 19185524]; NDUFB9 [PMID 3597357, 7180843, 9214289, 19185523, 19185524]; NDUFC1 [PMID 3597357, 7180843, 9214289, 19185523, 19185524]; NDUFC2 [PMID 3597357, 7180843, 9214289, 19185523, 19185524]; NDUFS1 [PMID 3597357, 7180843, 9214289, 19185523, 19185524]; NDUFS2 [PMID 3597357, 7180843, 9214289, 19185523, 19185524]; NDUFS3 [PMID 3597357, 7180843, 9214289, 19185523, 19185524]; NDUFS4 [PMID 3597357, 7180843, 9214289, 19185523, 19185524]; NDUFS5 [PMID 3597357, 7180843, 9214289, 19185523, 19185524]; NDUFS6 [PMID 3597357, 7180843, 9214289, 19185523, 19185524]; NDUFS7 [PMID 3597357, 7180843, 9214289, 19185523, 19185524].
PYCR3 catalyses a step that precedes the step catalysed by NDUFS8 [PMID 3597357, 7180843, 9214289, 19185523, 19185524]; NDUFV1 [PMID 3597357, 7180843, 9214289, 19185523, 19185524]; NDUFV2 [PMID 3597357, 7180843, 9214289, 19185523, 19185524]; NDUFV3 [PMID 3597357, 7180843, 9214289, 19185523, 19185524]; NT5C2 [PMID 438652, 6173037, 10749848, 10884298, 11133996, 15026425]; NUDT12 [PMID 438652, 3741411, 6173037, 6884990, 10749848, 10884298 and 3 more]; OXSM [PMID 438652, 6173037, 9759482, 10749848, 10884298, 14598172 and 2 more]; PFKL [PMID 340460, 2115809, 2923620, 3338458, 3597357, 8401296 and 7 more]; PFKM [PMID 340460, 2115809, 2923620, 3338458, 3597357, 8401296 and 7 more]; PFKP [PMID 340460, 2115809, 2923620, 3338458, 3597357, 8401296 and 7 more]; PRPS1 [PMID 438652, 6173037, 10749848, 10884298, 15026425]; PRPS2 [PMID 438652, 6173037, 10749848, 10884298, 15026425]; PTS [PMID 1550553, 1651711, 7150615, 8012501, 8188243, 8687463 and 3 more]; SLC25A16 [PMID 438652, 6173037, 10749848, 10884298, 14598172, 15026425]; SLC27A2 [PMID 438652, 6173037, 10749848, 10884298, 11591435, 15026425 and 4 more]; SLC27A3 [PMID 438652, 6173037, 10749848, 10884298, 15026425, 16357361 and 3 more]; SLC27A4 [PMID 9, 2009, 438652, 6173037, 10518211, 10749848 and 8 more]; SLC27A5 [PMID 438652, 6173037, 10749848, 10884298, 15026425, 16357361 and 3 more]; SLC27A6 [PMID 438652, 6173037, 10749848, 10884298, 15026425, 16357361 and 3 more]; SLC7A9 [PMID 438652, 6173037, 10749848, 10884298, 11076394, 11076396 and 2 more]; TUSC3 [PMID 3597357, 7180843, 9214289, 19185523, 19185524]; VNN1 [PMID 3597357, 9214289, 10453733, 11047755]; VNN2 [PMID 3597357, 9214289, 10453733, 11047755]; VNN3P [PMID 3597357, 9214289, 10453733, 11047755].
PYCR3 controls consumption of (S)-3-hydroxylauroyl-CoA [PMID 8012501, 8188243]; 3-methylbut-2-enoyl-CoA(4-) [PMID 3597357, 9214289]; adenosine 5'-monophosphate [PMID 438652, 6173037, 10749848, 10884298, 15026425]; chenodeoxycholate [PMID 438652, 6173037, 10749848, 10884298, 15026425]; chenodeoxycholoyl-CoA [PMID 438652, 6173037, 10749848, 10884298, 15026425]; coenzyme A(4-) [PMID 438652, 6173037, 10749848, 10884298, 15026425]; coenzyme Q10 [PMID 3597357, 9214289]; isovaleryl-CoA(4-) [PMID 3597357, 9214289]; myristoyl-CoA(4-) [PMID 12654921]; trans-dodec-2-enoyl-CoA(4-) [PMID 8012501, 8188243]; trans-tetradec-2-enoyl-CoA(4-) [PMID 12654921]; ubiquinol-10 [PMID 3597357, 9214289].
PYCR3 controls production of (S)-3-hydroxylauroyl-CoA [PMID 8012501, 8188243]; 3-methylbut-2-enoyl-CoA(4-) [PMID 3597357, 9214289]; adenosine 5'-monophosphate [PMID 438652, 6173037, 10749848, 10884298, 15026425]; chenodeoxycholate [PMID 438652, 6173037, 10749848, 10884298, 15026425]; chenodeoxycholoyl-CoA [PMID 438652, 6173037, 10749848, 10884298, 15026425]; coenzyme A(4-) [PMID 438652, 6173037, 10749848, 10884298, 15026425]; coenzyme Q10 [PMID 3597357, 9214289]; isovaleryl-CoA(4-) [PMID 3597357, 9214289]; myristoyl-CoA(4-) [PMID 12654921]; trans-dodec-2-enoyl-CoA(4-) [PMID 8012501, 8188243]; trans-tetradec-2-enoyl-CoA(4-) [PMID 12654921]; ubiquinol-10 [PMID 3597357, 9214289].